Possible Homo sapiens genes, matched automatically to the figure's text: HOXC6, SMAD4, TGFBR1

Caption: The mechanism graph of the regulatory network of miR-495/HOXC6/TGF-β in the progression of OSCC. miR-495 targets HOXC6 and subsequently represses its expression, leading to the blocked TGF-β signaling pathway, ultimately impeding EMT, proliferation, invasion, and migration of CSCs while promoting cell apoptosis
Paper: MicroRNA-495 confers inhibitory effects on cancer stem cells in oral squamous cell carcinoma through the HOXC6-mediated TGF-β signaling pathway. Xiaolong You, et al. Stem Cell Res Ther. 2020;11:117. PMC7071696, Fig. 7
Pathway figure: Mechanism graph of the regulatory network of miR-495/HOXC6/TGFB in the progression of OSCC
